Possible Homo sapiens genes, matched automatically to the figure's text: IGF1R, ASS1, PIK3CA, PIK3CB, PIK3CD, PIK3CG, PIK3R3, PIK3R4, PIK3R5, PIK3R6, PIK3R1, PIK3R2, GSK3B, AKT1, AKT2, AKT3, BDNF, BDNF-AS, CREB1, CREB3, CREB5, CREB3L1, CREB3L2, CREB3L3, CREB3L4, CREM, ATF1, ATF2

Caption: Schematic drawing of the interactions between Aβ(1‐42) and IGF‐I receptor signaling. Monomeric forms of Aβ activate type‐1 IGF receptors (IGF‐IRs), resulting in CREB phosphorylation (via PI3K activation) and BDNF transcription. Dashed lines refer to a possible, yet not proven, PI3K‐dependent pathway of CREB activation.
Paper: Amyloid Beta monomers regulate cyclic adenosine monophosphate response element binding protein functions by activating type‐1 insulin‐like growth factor receptors in neuronal cells. Stefania Zimbone, et al. Aging Cell. 2018 Feb;17(1):e12684. PMC5770784, SF1
Pathway figure: Schematic drawing of the interactions between AB(1‐42) and IGF‐I receptor signaling
